Equation: (E)-coniferol + NADP(+) = (E)-coniferaldehyde + NADPH + H(+)
Left side:
- (E)-coniferol [coniferol]: CHEBI:17745; formula C10H12O3, charge 0; SMILES COc1cc(/C=C/CO)ccc1O
- NADP(+) [NADP(3−)]: CHEBI:58349; formula C21H25N7O17P3, charge -3; SMILES NC(=O)c1ccc[n+]([C@@H]2O[C@H](COP(=O)([O-])OP(=O)([O-])OC[C@H]3O[C@@H](n4cnc5c(N)ncnc54)[C@H](OP(=O)([O-])[O-])[C@@H]3O)[C@@H](O)[C@H]2O)c1
Right side:
- (E)-coniferaldehyde [coniferyl aldehyde]: CHEBI:16547; formula C10H10O3, charge 0; SMILES COc1cc(/C=C/C=O)ccc1O
- NADPH [NADPH(4−)]: CHEBI:57783; formula C21H26N7O17P3, charge -4; SMILES NC(=O)C1=CN([C@@H]2O[C@H](COP(=O)([O-])OP(=O)([O-])OC[C@H]3O[C@@H](n4cnc5c(N)ncnc54)[C@H](OP(=O)([O-])[O-])[C@@H]3O)[C@@H](O)[C@H]2O)C=CC1
- H(+) [hydron]: CHEBI:15378; formula H, charge 1; SMILES [H+]
Reaction SMILES (left to right): COC1=CC(/C=C/CO)=CC=C1O.NC(=O)C1=CC=C[N+]([C@@H]2O[C@H](COP(=O)([O-])OP(=O)([O-])OC[C@H]3O[C@@H](N4C=NC5=C4N=CN=C5N)[C@H](OP(=O)([O-])[O-])[C@@H]3O)[C@@H](O)[C@H]2O)=C1>>COC1=CC(/C=C/C=O)=CC=C1O.NC(=O)C1=CN([C@@H]2O[C@H](COP(=O)([O-])OP(=O)([O-])OC[C@H]3O[C@@H](N4C=NC5=C4N=CN=C5N)[C@H](OP(=O)([O-])[O-])[C@@H]3O)[C@@H](O)[C@H]2O)C=CC1.[H+]
Status: approved, chemically balanced.

Enzymes curated in Swiss-Prot (40 proteins, 20 organisms):
- Arabidopsis thaliana (Mouse-ear cress): CAD5 (O49482; physiological direction right-to-left; experimental; PMID:14745009); CAD6 (O65621; physiological direction right-to-left; by similarity); CAD4 (P48523; physiological direction right-to-left; experimental; PMID:14745009); CAD1 (Q9CAI3; physiological direction right-to-left; by similarity); CAD3 (Q9SJ10; physiological direction right-to-left; experimental; PMID:14745009); CAD2 (Q9SJ25; physiological direction right-to-left; experimental; PMID:14745009)
- Capsicum annuum (Capsicum pepper): CAD1 (B5LAT8; physiological direction right-to-left; experimental; PMID:35858994)
- Medicago truncatula (Barrel medic) (Medicago tribuloides): CAD1 (A0A072VPZ8; physiological direction right-to-left; experimental; PMID:25217505)
- Ocimum basilicum (Sweet basil): CAD1 (Q2KNL5; physiological direction right-to-left; experimental; PMID:16150417)
- Oryza sativa subsp. japonica (Rice): CAD5 (Q0J6T3; physiological direction right-to-left; by similarity); CAD7 (Q0JA75; physiological direction right-to-left; experimental; PMID:19116760); CAD9 (Q10PS6; physiological direction right-to-left; by similarity); CAD4 (Q2R114; physiological direction right-to-left; by similarity); CAD3 (Q337Y2; physiological direction right-to-left; by similarity); CAD8D (Q6ERW5; physiological direction right-to-left; by similarity); CAD8C (Q6ERW7; physiological direction right-to-left; by similarity); CAD8B (Q6ERW9; physiological direction right-to-left; by similarity); CAD8A (Q6ERX1; physiological direction right-to-left; by similarity); CAD2 (Q6ZHS4; physiological direction right-to-left; experimental; PMID:16443696); CAD6 (Q7XWU3; physiological direction right-to-left; by similarity); CAD1 (Q8H859; physiological direction right-to-left; by similarity)
- Pseudomonas sp. (strain HR199 / DSM 7063): calA (P0DMP5; experimental; PMID:12200281)
- Zea mays (Maize): CAD (O24562; physiological direction right-to-left; experimental; PMID:9675900)
- Aralia cordata (Udo) (Cordate spikenard): CAD1 (P42495; physiological direction right-to-left; by similarity)
- Eucalyptus botryoides (Southern mahogany) (Eucalyptus saligna subsp. botryoides): CAD1 (P50746; physiological direction right-to-left; by similarity)
- Eucalyptus globulus (Tasmanian blue gum): CAD (O64969; physiological direction right-to-left; by similarity)
- Eucalyptus gunnii (Cider gum): CAD2 (P31655; physiological direction right-to-left; by similarity); CAD1 (Q42726; physiological direction right-to-left; by similarity)
- Lolium perenne (Perennial ryegrass): (O22380; physiological direction right-to-left; by similarity)
- Medicago sativa (Alfalfa): CAD2 (P31656; physiological direction right-to-left; by similarity)
- Nicotiana tabacum (Common tobacco): CAD14 (P30359; physiological direction right-to-left; by similarity); CAD19 (P30360; physiological direction right-to-left; by similarity)
- Picea abies (Norway spruce) (Picea excelsa): CAD2 (O82035; physiological direction right-to-left; by similarity); CAD7 (Q08350; physiological direction right-to-left; by similarity)
- Pinus radiata (Monterey pine) (Pinus insignis): CAD (Q40976; physiological direction right-to-left; by similarity)
- Pinus taeda (Loblolly pine): (P41637; physiological direction right-to-left; by similarity)
- Populus deltoides (Eastern poplar) (Eastern cottonwood): (P31657; physiological direction right-to-left; by similarity)
- Pseudotsuga menziesii (Douglas-fir) (Abies menziesii): (P85913; physiological direction right-to-left; by similarity); (P85916; physiological direction right-to-left; by similarity)
- Saccharum officinarum (Sugarcane): CAD (O82056; physiological direction right-to-left; by similarity)

Literature: PMID:35858994, PMID:25217505, PMID:14745009

Enzyme classification: EC 1.1.1.194, coniferyl-alcohol dehydrogenase; EC 1.1.1.195, cinnamyl-alcohol dehydrogenase
Gene Ontology function: GO:0050268 coniferyl-alcohol dehydrogenase activity
Cross-references: KEGG R02593; MetaCyc RXN-2602
Rhea entry RHEA:22444.
